Caption: TLR signaling is redox-regulated. The general concept of the TLR signaling is illustrated, emphasizing the redox-regulated steps and molecules; note that this illustration is simplified and that specific TLR pathways include different proteins. PAMPs and DAMPs are recognized by their specific TLR, which can lead to homo- and heterodimerisation. Upon ligand binding, the TLR associates with the adaptor protein Myd88, which is sensitive to oxidation by hydrogen peroxide and can be regulated by Nrx. Myd88 recruits IRAK4 that phosphorylates IRAK1, which in turn activates additional proteins (e.g., TRAFs and IKK, not shown). MAP kinases and NFκB are activated. MAP kinase signaling is regulated by Trx1 and Grx1 and eventually activates the transcription factor AP1, which has two Cys residues in its DNA binding domain that are reduced by Trx1 via Ref1. The NFκB subunits p50 and p60 are kept in an inhibitory iκB/NFκB-complex in the cytosol. Reduced Trx1 inhibits the dissociation of this complex. Upon dissociation, iκB is phosphorylated and degraded by the proteasome. NF-κB translocates into the nucleus, where it binds to the DNA, a process that depends on the reduction of Cys62 and is regulated by Trx1, Grx1, and/or Nrx. An additional redox-regulated pathway involving ASK1 exists in TLR4 signaling. ASK1 is kept in an inactive complex by reduced Trx1. Upon TLR activation, Trx1 is oxidized, the complex dissociates and active ASK1 regulates JNK activity via different proteins including TRAFs.
Paper: Redox Regulation of Inflammatory Processes Is Enzymatically Controlled. Inken Lorenzen, et al. Oxid Med Cell Longev. 2017;2017:8459402. PMC5651112, Figure 3
Pathway figure: TLR signaling is redox-regulated
